Automatic matches of the figure's words to Homo sapiens gene names (unchecked): VEGFB, ARNT2, VEGFD, FLT1, HIF1A, FLT4, EPAS1, ARNT, VEGFA, HIF3A, VEGFC, PGF, KDR

Caption: Hypoxia exposure activates HIF, thereby increasing the expression of VEGF, a HIF-transcriptional target. Subsequent binding of VEGF to its receptor on either CRC cells (autocrine pathway) or tumor-associated endothelial cells (paracrine pathway) leads to activation of VEGFR and its downstream signaling pathways. Receptor tyrosine kinases like VEGFR are able to activate and/or stabilize HIF and VEGF, thereby promoting a positive feed-back loop.
Paper: Intrinsic bevacizumab resistance is associated with prolonged activation of autocrine VEGF signaling and hypoxia tolerance in colorectal cancer cells and can be overcome by nintedanib, a small molecule angiokinase inhibitor. Paul Mésange, et al. Oncotarget. 2014 Jul;5(13):4709-4721. PMC4148093, Figure 6
Pathway figure: Intrinsic bevacizumab resistance
